Relations of Homo sapiens SLC9A6 in HumanCyc, through Pathway Commons
These relations were computed from reaction records, so a cited paper may support only one of the underlying steps.

SLC9A6 catalyses a step that follows the step catalysed by ATP1A1; ATP1A2; ATP1A3; ATP1A4; ATP1B1; ATP1B2; ATP1B3; FXYD2; NKAIN1; NKAIN2; NKAIN3; NKAIN4; SLC24A2 [PMID 9478004, 9856482, 10662833, 11294880, 11940519, 12379639 and 7 more]; SLC24A3 [PMID 9478004, 9856482, 10662833, 11294880, 11940519, 12379639 and 7 more]; SLC24A4 [PMID 9478004, 9856482, 10662833, 11294880, 11940519, 12379639 and 7 more]; SLC24A5; SLC8A1 [PMID 1374913, 8021246, 11940519, 12406570, 15522866, 18342287 and 5 more]; SLC8A2 [PMID 1374913, 8021246, 11940519, 12406570, 15522866, 18342287 and 5 more].
SLC9A6 catalyses a step that precedes the step catalysed by ATP1A1; ATP1A2; ATP1A3; ATP1A4; ATP1B1; ATP1B2; ATP1B3; FXYD2; NKAIN1; NKAIN2; NKAIN3; NKAIN4; SLC24A2; SLC24A3; SLC24A4; SLC24A5; SLC8A1; SLC8A2.
SLC9A6 controls transport of the chemical sodium(1+) [PMID 11940519, 15522866].